Thiamine diphosphate biosynthesis in Methylobacterium sp. (strain 4-46)

Class: Cofactor biosynthesis

Member: Thiazole synthase, gene thiG (M446_6769), UniProt B0UHP4, EC 2.8.1.10
  [ThiS sulfur-carrier protein]-C-terminal-Gly-aminoethanethioate + 2-iminoacetate + 1-deoxy-D-xylulose 5-phosphate = [ThiS sulfur-carrier protein]-C-terminal Gly-Gly + 2-[(2R,5Z)-2-carboxy-4-methylthiazol-5(2H)-ylidene]ethyl phosphate + 2 H2O + H(+) [RHEA:26297]
  Location: Cytoplasm
  Function: Catalyzes the rearrangement of 1-deoxy-D-xylulose 5-phosphate (DXP) to produce the thiazole phosphate moiety of thiamine. Sulfur is provided by the thiocarboxylate moiety of the carrier protein ThiS. In vitro, sulfur can be provided by H(2)S.
  Evidence for the pathway: by sequence model
